CellML model: Simplified Models For Gas Exchange In The Human Lungs

Publication: PMID 16038941

Data from several different experiments suggest that complex interactions between the respiratory system and cardiac output exist in humans. Such interactions include the synchronisation between lung ventilation rate and the heart beat, and other examples. Mathematical models to describe the mechanisms underlying these interactions are being developed with the aim of improving our understanding of these physiological phenomena.
Historically, gas exchange in the lungs has been modelled and studied at various different levels of detail. The 2005 paper by Alona Ben-Tal described here presents a hierarchy of models of increasing complexity for gas exchange in the human lungs:
Model A: The first model represents the lung as an inflexible, single compartment (see below);
Model B: The second model represents the lung as a flexible, single compartment (see below);
Model C: The third model represents the lung as a flexible, single compartment with gas exchange (see below); and
Model D: The final model represents the respiratory system as a flexible, multi-compartmental model with gas exchange and gas transport (see below).
The models developed in this paper provide a mathematical framework which is able to link together molecular scale and whole systems scale models. As an integral part of developing this framework, two commonly made assumptions have been re-examined:
1) the hidden assumption that air flow through the mouth is equal to the rate of volume change in the lungs; and
2) the assumption that the process of oxygen binding to hemoglobin is at near equilibrium.
Conditions under which these assumptions are valid have been studied, and the models are sufficiently flexible to be able to qualitatively explain a range of physiological observations.
The models have been described here in CellML (the raw CellML descriptions of the four different Ben-Tal 2005 models can be downloaded in various formats as described in ).
The CellML files provided below represent the 2 different versions of the aforementioned models A,B,C and D.
model diagram Schematic diagram of inflexible lung model.
model diagram Schematic diagram of flexible lung model.
model diagram Schematic diagram of flexible lung model with gas exchange.
model diagram Schematic diagram of flexible lung model with gas exchange and gas transport.
The complete original paper reference is cited below:
Simplified models for gas exchange in the human lungs, Alona Ben-Tal, 2006. Journal of Theoretical Biology , 238(2), 474-495. PubMed ID: 16038941
Full text (HTML) and PDF versions of the article are available to subscribers on the Journal of Theoretical Biology website.

Component equations
  values: PA = 760 mmHg, Pm = 760 mmHg, R = 1 mmHg second per litre, E = 2.5 mmHg per litre, Do = 0.00035 litre per second mmHg, Dc = 0.000708 litre per second mmHg, pc = 46 mmHg, pao = 97.5 mmHg, po = 40 mmHg, pac = 37.5 mmHg, q = 0 litre per second, fo = 0.1368, fom = 0.21, fcm = 0, VD = 0.15 litre, VT = 0.4 litre, fc = 0.05263
  PL = Pm - (R * omega * VT / 2 * sin(time * omega) + E * (2.5 - VT / 2 * cos(time * omega)))
  omega = 2 * 3.141 / 5
  QA = q + Dc * (pc - pac) + Do * (po - pao)
  d(PA)/dtime = Pm * E / PA * QA + delta_PL
  d(PL)/dtime = delta_PL
  d(fo)/dtime = 1 / VA * (Do * (po - pao) + qi * (foi - fo) - fo * (Dc * (pc - pac) + Do * (po - pao)))
  d(fc)/dtime = 1 / VA * (Dc * (pc - pac) + qi * (fci - fc) - fc * (Do * (po - pao) + Dc * (pc - pac)))
  foi = {fo if VT < VD; otherwise (fo * VD + fom * (VT - VD)) / VT}
  fci = {fc if VT < VD; otherwise (fc * VD + fcm * (VT - VD)) / VT}